Relations of Homo sapiens ELMOD3 in Comparative Toxicogenomics Database, through Pathway Commons

ELMOD3 is affected by 17beta-estradiol [PMID 31614463]; 2-palmitoylglycerol [PMID 37199045]; all-trans-retinoic acid [PMID 23724009]; aristolochic acid A [PMID 33212167]; atrazine [PMID 22378314]; doxorubicin [PMID 29803840]; gallic acid [PMID 34408198]; leflunomide [PMID 28988120]; paracetamol [PMID 22230336]; sodium arsenite [PMID 29319823].